Biosynthesis of pinene in purple non-sulfur photosynthetic bacteria
Biosynthesis of pinene in purple non-sulfur photosynthetic bacteria. Xiaomin Wu, et al. Microb Cell Fact. 2021;20:101. PMC8130110, F1

The schematic of the terpene synthetic pathway and the functional operons of plasmids used in this study. a Biosynthetic pathway of isoprenoids. The intrinsic terpene biosynthesis of photosynthetic bacteria is shown in green. b The functional operons of plasmids used for the biosynthesis of pinene in R. sphaeroides. Pyr, pyruvate; G3P, glyceraldehyde-3-phosphate; DXP, 1-deoxy-d-xylulose 5-phosphate; MEP, 2C-methyl-d-erythritol 4-phosphate; DMAPP, dimethylallyl pyrophosphate; IPP, isopentenyl pyrophosphate; GPP, geranyl pyrophosphate; FPP, farnesyl pyrophosphate; Dxs, 1-deoxy-d-xylulose 5-phosphate synthase; Dxr, 1-deoxy-d-xylulose 5-phosphate reductase; IspD, 2C-methyl-d-erythritol 4-phosphate cytidylyltransferase; IspE, 4-diphosphocytidyl-2C-methyl-d-erythritol kinase; IspF, 2C-methyl-d-erythritol 2,4-cyclodiphosphate synthase; IspG, 2C-methyl-d-erythritol 2,4-cyclodiphosphate reductase; IspH, 4-hydroxyl-3-methylbut-2-enyl diphosphate reductase; Idi, isopentenyl diphosphate isomerase; CrtE, prenyltransferase, having both geranyl diphosphate synthase (GPPS) and farnesyl diphosphate synthase (FPPS) activity; PS, pinene synthase; AcCoA, acetyl-CoA; AACT, acetoacetyl-CoA thiolase; HMGS, 3-hydroxy-3-methyl-glutaryl-CoA synthase; HMGR, 3-hydroxy-3-methyl-glutaryl-CoA reductase; MK, mevalonate kinase; PMK, phosphomevalonate kinase; PMD, diphosphomevalonate decarboxylase
